MNXR118282: ([Pyruvate, phosphate dikinase] phosphate) phosphotransferase

Reaction: diphosphate (MNXM11) + H(+) (MNXM1) + L-threonine residue (MNXM729162) = O-phospho-L-threonine residue (MNXM21336) + phosphate (MNXM9)
Mass and charge balanced.
Compounds:
- diphosphate (MNXM11; chebi:33019), HO7P2, charge -3, SMILES [H]OP(=O)([O-])OP(=O)([O-])[O-]
- H(+) (MNXM1; mnx:PROTON), H, charge 1, SMILES [H+]
- L-threonine residue (MNXM729162; chebi:30013), C4H7NO2*2, charge 0, SMILES [*]N[C@H](C([*])=O)[C@@H](C)O
- O-phospho-L-threonine residue (MNXM21336; chebi:61971), C4H8NO5P*2, charge 0, SMILES [*]N[C@H](C([*])=O)[C@@H](C)OP(=O)(O)O
- phosphate (MNXM9; chebi:43474), HO4P, charge -2, SMILES [H]OP(=O)([O-])[O-]
EC numbers: 2.7.4.27 (([Pyruvate, phosphate dikinase] phosphate) phosphotransferase)

The same reaction in each source database:
- MetaCyc RXN-13756: a [pyruvate,phosphate dikinase]-phospho-L-threonine + phosphate + H+ => a [pyruvate,phosphate dikinase]-L-threonine + diphosphate
- ModelSEED rxn43601: Phosphate + H+ + Protein-Phosphothreonines = PPi + Proteins-L-Threonines
